Reaction: tetradecanoyl-[acp]:NADP+ trans-2-oxidoreductase
KEGG reaction R04967

[Equation]
Tetradecanoyl-[acp] + NADP+ <=> trans-Tetradec-2-enoyl-[acp] + NADPH + H+

[Compounds]
* NADPH (C00005, C21H30N7O17P3)
* NADP+ (C00006, C21H29N7O17P3)
* H+ (C00080, H)
* trans-Tetradec-2-enoyl-[acp] (C05760, C14H25OSR)
* Tetradecanoyl-[acp] (C05761, C14H27OSR)

[Substrate-product pairs]
* NADPH / NADP+ (RC00001)
* trans-Tetradec-2-enoyl-[acp] / Tetradecanoyl-[acp] (RC00052)

[Pathways]
* Fatty acid biosynthesis (map00061)
* Metabolic pathways (map01100)
* Fatty acid metabolism (map01212)

[Modules]
* Fatty acid biosynthesis, elongation (M00083)

[Enzymes]
* enoyl-[acyl-carrier-protein] reductase (NADPH, Si-specific) (EC 1.3.1.10)
* enoyl-[acyl-carrier-protein] reductase (NADPH) (EC 1.3.1.104)
* enoyl-[acyl-carrier-protein] reductase (NADPH, Re-specific) (EC 1.3.1.39)
* fatty-acid synthase system (EC 2.3.1.85)
* fatty-acyl-CoA synthase system (EC 2.3.1.86)
* (EC 1.3.1.-)

[Orthologs]
* enoyl-[acyl-carrier protein] reductase I (fabI, K00208): Arabidopsis MOD1; E. coli fabI
* fatty acid synthase, animal type (FASN, K00665): human FASN
* fatty acid synthase subunit beta, fungi type (FAS1, K00668): budding yeast FAS1
* mitochondrial enoyl-[acyl-carrier protein] reductase / trans-2-enoyl-CoA reductase (MECR, NRBF1, K07512): human MECR; budding yeast ETR1; Arabidopsis AT3G45770
* enoyl-[acyl-carrier protein] reductase III (fabL, K10780)
